Glycolysis in Cereibacter sphaeroides (strain KD131 / KCTC 12085) (Rhodobacter sphaeroides)

Class: Carbohydrate degradation

Sub-pathway: D-glyceraldehyde 3-phosphate and glycerone phosphate from D-glucose
Step 2 of 4: Glucose-6-phosphate isomerase, gene pgi (RSKD131_1059), UniProt B9KRX7, EC 5.3.1.9
  alpha-D-glucose 6-phosphate = beta-D-fructose 6-phosphate [RHEA:11816]
  Location: Cytoplasm
  Evidence for the pathway: by sequence model

Sub-pathway: pyruvate from D-glyceraldehyde 3-phosphate
Step 2 of 5: Phosphoglycerate kinase, gene pgk (RSKD131_0804), UniProt B9KQT7, EC 2.7.2.3
  (2R)-3-phosphoglycerate + ATP = (2R)-3-phospho-glyceroyl phosphate + ADP [RHEA:14801]
  Location: Cytoplasm
  Evidence for the pathway: by sequence model
Step 3 of 5: 2,3-bisphosphoglycerate-independent phosphoglycerate mutase, gene gpmI (RSKD131_2308), UniProt B9KN62, EC 5.4.2.12
  (2R)-2-phosphoglycerate = (2R)-3-phosphoglycerate [RHEA:15901]
  Cofactors: Mn(2+)
  Function: Catalyzes the interconversion of 2-phosphoglycerate and 3-phosphoglycerate.
  Evidence for the pathway: by sequence model
Step 4 of 5: Enolase, gene eno (RSKD131_0811), UniProt B9KQU4, EC 4.2.1.11
  (2R)-2-phosphoglycerate = phosphoenolpyruvate + H2O [RHEA:10164]
  Cofactors: Mg(2+)
  Location: Cytoplasm. Secreted. Cell surface
  Evidence for the pathway: by sequence model
